Category: Activator
Organism: Homo sapiens
Source: Wang, function

Members (11):
ANP32A, CALM1, CALM2, CALM3, COX5B, DPYSL2, MAP1A, MAP1B, MAPT, RIN1, WASF1